ESBP6 (SGD:S000005069)
GO-CAM causal activity model. Organism: Saccharomyces cerevisiae S288C.

Annotated activities:
- ESBP6 has no recorded biological process [no data found: GO_REF:0000015]
- ESBP6 has no recorded molecular function [no data found: GO_REF:0000015]
Other statements:
- ESBP6 (located in cell periphery) [high throughput direct assay: PMID 26928762]
- ESBP6 (located in endoplasmic reticulum) [high throughput direct assay: PMID 14562095]
- ESBP6 (located in mitochondrion) [direct assay: PMID 11536335]